# ABA1, zeaxanthin epoxidase (Arabidopsis thaliana)

Lipid-related gene in the LIPID MAPS Proteome Database (LMP011445). Gene ID 836838. UniProt Q9FGC7.

Synonyms: ABA DEFICIENT 1; ABA1; ARABIDOPSIS THALIANA ABA DEFICIENT 1; ARABIDOPSIS THALIANA ZEAXANTHIN EPOXIDASE; ATABA1; ATZEP; IBS3; IMPAIRED IN BABA-INDUCED STERILITY 3; K8A10.10; K8A10_10; LOS6; LOW EXPRESSION OF OSMOTIC STRESS-RESPONSIVE GENES 6; NON-PHOTOCHEMICAL QUENCHING 2; NPQ2; ZEAXANTHIN EPOXIDASE; ZEP
Alternate names: zeaxanthin epoxidase
EC Number: 1.14.13.90
Catalytic Activity: Zeaxanthin + 2 NAD(P)H + 2 O(2) = violaxanthin + 2 NAD(P)(+) + 2 H(2)O.
Cofactor: Name=FAD; Xref=ChEBI:CHEBI:57692; Evidence={ECO:0000305};
Disruption Phenotype: Increased endogenous level of zeaxanthin and reduced level of ABA. Reduced size of leaves, inflorescences and flowers, early flowering, increased number of wilted plants, premature seed germination and reduced osmotic water permeability and ability to close stomata. Reduced susceptibility to virulent isolates of P.parasitica and sensitivity to BABA-induced priming. {ECO:0000269 PubMed:11124119, ECO:0000269 PubMed:11707572, ECO:0000269 PubMed:11779861, ECO:0000269 PubMed:12047634, ECO:0000269 PubMed:15548743, ECO:0000269 PubMed:15722464, ECO:0000269 PubMed:15983017, ECO:0000269 PubMed:16666794}.
Function: Zeaxanthin epoxidase that plays an important role in the xanthophyll cycle and abscisic acid (ABA) biosynthesis. Converts zeaxanthin into antheraxanthin and subsequently violaxanthin. Required for resistance to osmotic and drought stresses, ABA- dependent stomatal closure, seed development and dormancy, modulation of defense gene expression and disease resistance and non-photochemical quencing (NPQ). Through its role in ABA biosynthesis, regulates the expression of stress-responsive genes such as RD29A during osmotic stress and is required for normal plant growth during vegetative development. Is required for late skotomorphogenic growth through its role in the xanthophyll carotenoids neoxanthin, violaxanthin and antheraxanthin biosynthesis. Required for beta-aminobutyric acid (BABA)-induced priming in disease resistance, tolerance to salt and drought stresses and sterility. Participates in NPQ by regulating the level of zeaxanthin in photosynthetic energy conversion. NPQ is a process that maintains the balance between dissipation and utilization of light energy to minimize the generation of oxidizing molecules and the molecular damages they can generate. {ECO:0000269 PubMed:11779861, ECO:0000269 PubMed:12447533, ECO:0000269 PubMed:14722117, ECO:0000269 PubMed:15053765, ECO:0000269 PubMed:15548743, ECO:0000269 PubMed:15722464, ECO:0000269 PubMed:15983017, ECO:0000269 PubMed:16113213, ECO:0000269 PubMed:17416642, ECO:0000269 PubMed:17996011, ECO:0000269 PubMed:18680727, ECO:0000269 PubMed:19278749, ECO:0000269 PubMed:9668132}.
Induction: By ABA and drought, salt and osmotic stresses. {ECO:0000269 PubMed:11779861}.
Pathway: Plant hormone biosynthesis; abscisate biosynthesis.
Similarity: Contains 1 FHA domain. {ECO:0000255 PROSITE- ProRule:PRU00086}.
Subcellular Location: Plastid, chloroplast membrane {ECO:0000269 PubMed:12938931}; Peripheral membrane protein {ECO:0000269 PubMed:12938931}. Plastid, chloroplast thylakoid membrane {ECO:0000269 PubMed:12938931}; Peripheral membrane protein {ECO:0000269 PubMed:12938931}.
Tissue Specificity: Expressed in leaves, stems and flowers, and at lower levels in roots and siliques. {ECO:0000269 PubMed:11779861}.
KEGG pathways: Biosynthesis of secondary metabolites; Carotenoid biosynthesis; Metabolic pathways
GO function: zeaxanthin epoxidase [overall] activity (TAS)
GO process: abscisic acid biosynthetic process (TAS); response to heat (IMP); response to red light (IEP); response to water deprivation (IMP); sugar mediated signaling pathway (TAS); xanthophyll biosynthetic process (IMP)
GO component: chloroplast (IDA); chloroplast envelope (IDA); membrane (IEA); thylakoid (IEA); Fantheraxanthin epoxidase activity (IEA); Fzeaxanthin epoxidase activity (IEA)
Domains: Aromatic-ring hydroxylase-like; Forkhead-associated (FHA) domain; Monooxygenase, FAD-binding; SMAD/FHA domain; Zeaxanthin epoxidase